Thermodynamics of the reactions of 5'-nucleosidase (EC 3.1.3.5), NIST TECRDB

AMP(aq) + H2O(l) = adenosine(aq) + orthophosphate(aq)
  Kim Y.-A.; King M.T.; Teague W.E. Jr.; Rufo G.A. Jr.; Veech R.L.; Passonneau J.V.; Am. J. Physiol.; 262 E344 (1992). Method: enzymatic assay. Buffer: Mops.
  - K' 176, T 311.15 K, pH 7, pMg 3, I 0.25 M, rating A